Regulon: PurR regulon
Species: Photorhabdus luminescens subsp. laumondii TTO1
Database: RegPrecise 3
Biological process: Purine metabolism
Effector: Hypoxanthine; Guanine
Regulator family: LacI
Regulator locus tag: plu2605
Regulog: PurR - Enterobacteriales
Regulator type: Transcription factor
Regulation mode: repressor
Size: 25 genes in 15 operons
Method: comparative genomics reconstruction; positions are relative to the first gene's start codon

Regulated operons:
Operon xanP
  Site: ACGCAAACGATTGCTT at -68 (score 5.3)
  xanP (plu0247): xanthine/uracil permease, NCS2 family
Operon purH-purD
  Site: ACGCAAACGTTTTCGT at -283 (score 6)
  purH (plu0495): phosphoribosylaminoimidazolecarboxamide formyltransferase / IMP cyclohydrolase
  purD (plu0494): phosphoribosylamine--glycine ligase
Operon cvpA-purF-ubiX
  Site: ACGCAAACGTTTTCGT at -72 (score 6)
  cvpA (plu3168): membrane protein required for colicin V production
  purF (plu3167): amidophosphoribosyltransferase
  ubiX (plu3166): 3-octaprenyl-4-hydroxybenzoate decarboxylase
Operon purE-purK
  Site: ACGCAATCGTTTTCCT at -99 (score 5.5)
  purE (plu3807): phosphoribosylaminoimidazole carboxylase catalytic subunit
  purK (plu3808): phosphoribosylaminoimidazole carboxylase ATPase subunit
Operon purM-purN
  Site: TCGCAAACGTTTGCTT at -80 (score 5.1)
  purM (plu2760): phosphoribosylformylglycinamidine cyclo-ligase
  purN (plu2761): phosphoribosylglycinamide formyltransferase 1
Operon purL
  Site: ACGCAAACGGTTTCGT at -91 (score 5.9)
  purL (plu3317): phosphoribosylformylglycinamidine synthase
Operon guaB-guaA
  Site: AGGCAACCGATTACGT at -80 (score 5.3)
  guaB (plu2713): inosine-5'-monophosphate dehydrogenase
  guaA (plu2712): GMP synthase
Operon serA
  Site: TAGCAATCGTTTATAT at -91 (score 4.3)
  serA (plu3605): D-3-phosphoglycerate dehydrogenase
Operon prs
  Site: AAGAAAACGTTTCCGT at -295 (score 4.5)
  prs (plu2066): ribose-phosphate pyrophosphokinase
Operon glyA
  Site: ATGCAATCGTTTGCGT at -126 (score 5.2)
  glyA (plu3291): serine/glycine hydroxymethyltransferase
Operon purB
  Site: ACGCAAACGCTTACCT at 184 (score 5)
  purB (plu2806): adenylosuccinate lyase
Operon folD-ybcJ
  Site: GGGAAAACGATTGCGC at 21 (score 4.1)
  folD (plu4317): 5,10-methylene-tetrahydrofolate dehydrogenase
  ybcJ (plu4316): hypothetical protein
Operon ydiJ-ydiI
  Site: AGGTAAACGCTTGCCT at -129 (score 3.7)
  ydiJ (plu2626): predicted FAD-linked oxidoreductase
  ydiI (plu2625): thioesterase superfamily protein
Operon yjcD
  Sites: AGCCAAACGATTGCTT at -114 (score 4.3); AGGTAATCGTTTTCGT at -41 (score 4.9)
  yjcD (plu4423): putative xanthine/uracil permease
Operon gcvT-gcvH-gcvP
  Site: AAGATATCGTTTGCGT at -108 (score 3.8)
  gcvT (plu3598): Glycine cleavage system, aminomethyltransferase (EC 2.1.2.10)
  gcvH (plu3597): Glycine cleavage system, aminomethyl moiety carrier protein
  gcvP (plu3596): Glycine cleavage system, glycine decarboxylating dehydrogenase (EC 1.4.4.2)
